Protein: EIF4B (eukaryotic translation initiation factor 4B)
Species: Homo sapiens
Database: PhosphoSitePlus regulatory sites
Protein type: RNA-binding; Translation; Translation initiation
UniProt: P23588

Modified sites with a known effect (3):
- S406 phosphorylation: RPRERHPsWRSEETQ | function: molecular association, regulation | process: cell cycle regulation; apoptosis, inhibited; translation, induced | protein binding: eIF3-alpha (induced) | note: regulates protein synthesis during mitosis | PMID 27528663
- S422 phosphorylation: RERSRTGsESSQTGT | function: molecular association, regulation; activity, inhibited | process: carcinogenesis, induced; translation, altered; cell growth, induced; cell growth, inhibited; apoptosis, inhibited; translation, induced | protein binding: eIF3-alpha (induced) | PMID 15071500; 16763566; 26848623; 33939688; 36882522
- S504 phosphorylation: SSDTEQQsPTSGGGK | process: neural plasticity; translation, induced | PMID 21635931
